Pathway figure: The role of trophoblastic microRNAs in placental viral infection
Paper: The role of trophoblastic microRNAs in placental viral infection. JEAN-FRANCOIS MOUILLET, et al. Int J Dev Biol. ;58(0):281-289. PMC4377297, F1
Text mining of the figure suggests these Drosophila melanogaster genes: Dr, tt, drosha, pre, cas, ti, aub, piwi, AGO3, AGO2
Text mining of the figure suggests these Homo sapiens genes: DROSHA, AGO3, AGO2
Text mining of the figure suggests these Mus musculus genes: Drosha, ti, Ago3, Ago2

Caption: (A) In the CRISPR-mediated immunity, a short segment of DNA from a virus or an invading plasmid is integrated into the CRISPR locus containing an array of short direct repeats (DR), separated by short spacer sequences. This locus is transcribed as a long primary transcript (pre-crRNA) containing multiple repeat-spacer elements and processed into short crRNAs by specific Cas (CRISPR-associated) endoribonucleases. CrRNAs are assembled in large protein complexes containing Cas proteins, which can recognize and cleave the foreign DNA. (B) The piRNA pathway in Drosophila melanogaster. A single-strand primary precursor targeting active transposons is transcribed from piRNA loci. After processing, it associates with Aubergine (AUB) or Piwi proteins. This generates secondary piRNAs that are bound by Argonaute 3 (AGO3), which in turn targets and silences transposons and generates new antisense piRNAs from primary transcripts. This amplification process is also referred to as a “ping-pong” cycle. (C) This illustrates siRNA and antiviral defense. Virus-derived siRNAs are processed from viral double-stranded RNA (dsRNA) arising from replication intermediates by members of the Dicer family of endonucleases. These viral siRNAs are then incorporated into the RISC, containing an AGO protein, and guide the targeted cleavage of viral RNAs. (D) The canonical miRNA biogenesis starts with the transcription of a long primary miRNA transcript (pri-miRNA) that can fold back on itself to form a stem loop structure. The stem loop is then released from the primary transcript following cleavage by a protein complex containing the RNase III Drosha. The resulting precursor or pre-miRNA undergoes further processing by Dicer to release a miRNA duplex. Finally, one strand is loaded onto the RISC complex and guides the complex to block translation or degrade the target mRNA.
